#  uroporphyrin III C-methyltransferase [multifunctional] (Siroheme synthase, cysG, UniProt Q02NA3)

Organism: Pseudomonas aeruginosa UCBPP-PA14
EC: 2.1.1.107; 1.3.1.76; 4.99.1.4

## Function
Multifunctional enzyme that catalyzes the SAM-dependent methylations of uroporphyrinogen III at position C-2 and C-7 to form precorrin-2 via precorrin-1. Then it catalyzes the NAD-dependent ring dehydrogenation of precorrin-2 to yield sirohydrochlorin. Finally, it catalyzes the ferrochelation of sirohydrochlorin to yield siroheme.

## Reactions catalysed
Uroporphyrinogen III + S-Adenosylmethionine => Hydrogen Ion + S-Adenosylhomocysteine + Precorrin-1
Precorrin-1 + S-Adenosylmethionine => Precorrin-2 + S-Adenosylhomocysteine
Precorrin-2 + NAD => NADH + Hydrogen Ion + Sirohydrochlorin
Sirohydrochlorin + Fe2+ => 2 Hydrogen Ion + Siroheme
Precorrin 2 + NAD <=> Sirohydrochlorin + NADH + 2 Hydrogen Ion